Possible Homo sapiens genes, matched automatically to the figure's text: PIK3CG, PIK3CA, FOSL2, PIK3R5, PIK3R4, JUNB, PIK3CD, PIK3R3, PIK3R6, JUN, FOSB, PIK3CB, FOSL1, FOS, JUND

Caption: A) Model of the proposed function of dnlg1 in the regulation of synaptic growth and activity in the neuromuscular junction based on the analysis of loss of function and gain of function mutants. Overexpression of dnlg1 causes increased growth of the synapse (indicated by arrow), and attenuation of neurotransmitter release (indicated by bar) via retrograde signaling that requires dnrx1 function. Dnlg1 overexpression attenuates GluR function and the response to spontaneous release in muscle (indicated by bar), through a pathway that is independent of dnrx1 function. Loss of dnlg1 function had the opposite effect on synapse size, but did not facilitate synaptic transmission. B. Regulation of dnlg1 expression by signaling pathways in motor neurons and muscle. Presynaptic signals that increase synaptic growth reduce DNlg1 levels (indicated by bar) and implicate activity, ubiquitin dependent proteolysis and PI3K signaling in the regulation of dnlg1 expression. At present, it is unclear whether dnlg1 down-regulation is required for synaptic growth, or is part of a more complex homeostatic pathway. Postsynaptic PI3K signaling modulates synaptic growth and function and is also implicated in dnlg1 regulation. In this model, multiple signaling pathways converge on dnlg1 to contribute to the regulation of synaptic growth and function through non-cell autonomous and cell autonomous mechanisms.
Paper: A Drosophila neuroligin regulates synaptic growth and function in response to activity and phosphoinositide-3-kinase. Brian A. Mozer, et al. Mol Cell Neurosci. ;51(3-4):89-100. PMC3494790, Figure 6
Pathway figure: A) Model of the proposed function of dnlg1 in the regulation of synaptic growth and activity in the neuromuscular junction based on the analysis of loss of function and gain of function mutants
